A drug

Properties:
Formula: C22H29N9O9S2
Exact mass: 627.1530
Mol weight: 627.66

Efficacy:
Antibacterial, Cell wall biosynthesis inhibitor

Targets:
penicillin binding protein

Pathways of the targets:
Peptidoglycan biosynthesis (ko00550)

Class:
Antibacterial
DG01710  beta-Lactam antibiotic
DG01714  Cephalosporin skeleton group
DG01488  Cephem
DG01775  Second-generation cephalosporin

Name of this drug: Cefbuperazone (USAN/INN)
KEGG drug D03423

Classification:
Anatomical Therapeutic Chemical (ATC) classification > J ANTIINFECTIVES FOR SYSTEMIC USE > J01 ANTIBACTERIALS FOR SYSTEMIC USE > J01D OTHER BETA-LACTAM ANTIBACTERIALS > J01DC Second-generation cephalosporins > J01DC13 Cefbuperazone
Drug groups > Antibacterial > DG01710  beta-Lactam antibiotic > DG01714  Cephalosporin skeleton group > DG01488  Cephem > DG00568  Cefbuperazone
Drug groups > Antibacterial > DG01775  Second-generation cephalosporin > DG00568  Cefbuperazone
Antimicrobials > Antibacterials > Cell wall biosynthesis inhibitor, beta-lactam > Second-generation cephalosporin

Comment:
ATC code: J01DC13
Chemical structure group: DG00568

Cross-references:
CAS: 76610-84-9
PubChem: 17397563
ChEBI: 135856
LigandBox: D03423
NIKKAJI: J34.489C
